Tacr1 (MGI:MGI:98475)
Organism: Mus musculus
Type: Gene Ontology causal activity model

Annotated activities:
- Tacr1 acts causally upstream of or within response to pain [mutant phenotype: PMID 11805341]
Other statements:
- Tacr1 (located in cell periphery (part of neuron)) [direct assay: PMID 12383972]